# Brain Injuries
Organism: Homo sapiens
Source: DisGeNet, disease

Members (67):
1. ALB, APEX1, ASIC1, ASTN1, BDNF, CCL2, CD14, CEBPB, CES1, CFB, CHRM2, CHRNA7, CLEC4E, CSF3, CXCL10, EPO, FGF2, FOS, GABRB3, GABRG3, GRM8, GSK3B, HSPA1A, IFNL3, IL10, IL12RB2, IL13RA2, IL17RD, IL18R1, IL1A, IL1B, IL1R1, IL1RN, IL2, IL31RA, IL6, IL7, IL9R, IRF1, JUN, LSG1, LY86, MMP9, MPO, NPPB, PARP1, PGLYRP1, PPP3CA, PTGS2, S100B
2. SERPINC1, SOD2, TICAM2, TLR1, TLR2, TLR4, TLR9, TNF, TNFRSF13B, TNFRSF13C, TNFRSF14, TNFRSF1A, TNFSF10, TNFSF12, TRAF4, UCP2, VEGFA